MXD1 (MAX dimerization protein 1)
Homo sapiens, CollecTRI

Content: signed transcription factor to target gene interactions collected from curated and text-mined resources

Repressed targets (5):
- CXCR4 (C-X-C motif chemokine receptor 4): ExTRI, NTNU curated; PMID 11145693
- PDLIM7 (PDZ and LIM domain 7): NTNU curated; PMID 10074148
- PTEN (phosphatase and tensin homolog): ExTRI, TRRUST; PMID 17998413
- TERT (telomerase reverse transcriptase): ExTRI, GEREDB, GOA, TRRUST; PMID 10723141, 10786671, 10986277, 11287602, 12821782, 19787269, 19912441, 20723213, 21411498, 21855630
- UBTF (upstream binding transcription factor): SIGNOR; PMID 15282543

Targets with no sign in the literature, counted as activated by default (23):
- AKT1 (AKT serine/threonine kinase 1): ExTRI; PMID 17998413, 19526459
- AMPD1 (adenosine monophosphate deaminase 1): ExTRI; PMID 10786671
- APOC3 (apolipoprotein C3): ExTRI; PMID 12631740
- CCND2 (cyclin D2): ExTRI; PMID 11511535
- CDH1 (cadherin 1): ExTRI; PMID 22024768
- CSF3 (colony stimulating factor 3): ExTRI; PMID 18203738
- DSPP (dentin sialophosphoprotein): ExTRI; PMID 18068697
- GPT (glutamic--pyruvic transaminase): ExTRI; PMID 20454512
- HSPA4 (heat shock protein family A (Hsp70) member 4): ExTRI, NTNU curated; PMID 8681791
- ID2 (inhibitor of DNA binding 2): ExTRI; PMID 12824180
- IGHMBP2 (immunoglobulin mu DNA binding protein 2): ExTRI; PMID 8893010
- INS (insulin): ExTRI; PMID 12684063
- MAD1L1 (mitotic arrest deficient 1 like 1): ExTRI; PMID 12876282, 19526459
- MAP2K1 (mitogen-activated protein kinase kinase 1): ExTRI; PMID 9989785
- MAX (MYC associated transcriptional regulator X): ExTRI; PMID 8637719, 8649388
- MX1 (MX dynamin like GTPase 1): ExTRI; PMID 18068697
- ODC1 (ornithine decarboxylase 1): DoRothEA-A, ExTRI, HTRI, TRRUST; PMID 12565711, 19789310, 8637719
- OPRK1 (opioid receptor kappa 1): ExTRI; PMID 15800190
- PDX1 (pancreatic and duodenal homeobox 1): ExTRI; PMID 12684063
- SIN3A (SIN3 transcription regulator family member A): ExTRI; PMID 7889570
- SIN3B (SIN3 transcription regulator family member B): ExTRI; PMID 22028823
- TP53 (tumor protein p53): ExTRI; PMID 12876282
- TRRAP (transformation/transcription domain associated protein): ExTRI; PMID 11511535
